Sec23a (MGI:MGI:1349635)
Organism: Mus musculus
Type: Gene Ontology causal activity model

Annotated activities:
- Sec23a acts causally upstream of or within intracellular protein transport [PMID 11042173]
- Sec23a has protein binding; input Sec24b [PMID 19966784]
Other statements:
- Sec23a (located in COPII-coated ER to Golgi transport vesicle) [PMID 21187406]
- Sec23a (located in Golgi membrane) [PMID 11042173]
- Sec23a (located in perinuclear region of cytoplasm) [PMID 15642376]